alpha-Neu5Ac-(2->3)-beta-D-Gal-(1->4)-beta-D-GlcNAc-(1->3)-beta-D-Gal-(1->4)-D-Glc + GDP-beta-L-fucose = alpha-Neu5Ac-(2->3)-beta-D-Gal-(1->4)-[alpha-L-Fuc-(1->3)]-beta-D-GlcNAc-(1->3)-beta-D-Gal-(1->4)-D-Glc + GDP + H(+)
Rhea reaction RHEA:62008

Left side:
- alpha-Neu5Ac-(2->3)-beta-D-Gal-(1->4)-beta-D-GlcNAc-(1->3)-beta-D-Gal-(1->4)-D-Glc [N-acetyl-α-neuraminosyl-(2→3)-β-D-galactosyl-(1→4)-N-acetyl-β-D-glucosaminyl-(1→3)-β-D-galactosyl-(1→4)-D-glucose(1−)]: CHEBI:145346; formula C37H61N2O29, charge -1; SMILES CC(=O)N[C@H]1[C@H](O[C@H]2[C@@H](O)[C@@H](CO)O[C@@H](O[C@H]3[C@H](O)[C@@H](O)C(O)O[C@@H]3CO)[C@@H]2O)O[C@H](CO)[C@@H](O[C@@H]2O[C@H](CO)[C@H](O)[C@H](O[C@]3(C(=O)[O-])C[C@H](O)[C@@H](NC(C)=O)[C@H]([C@H](O)[C@H](O)CO)O3)[C@H]2O)[C@@H]1O
- GDP-beta-L-fucose [GDP-β-L-fucose(2−)]: CHEBI:57273; formula C16H23N5O15P2, charge -2; SMILES C[C@@H]1O[C@H](OP(=O)([O-])OP(=O)([O-])OC[C@H]2O[C@@H](n3cnc4c(=O)[nH]c(N)nc43)[C@H](O)[C@@H]2O)[C@@H](O)[C@H](O)[C@@H]1O
Right side:
- alpha-Neu5Ac-(2->3)-beta-D-Gal-(1->4)-[alpha-L-Fuc-(1->3)]-beta-D-GlcNAc-(1->3)-beta-D-Gal-(1->4)-D-Glc [N-acetyl-α-neuraminosyl-(2→3)-β-D-galactosyl-(1→4)-[α-L-Fuc-(1→3)]-N-acetyl-β-D-glucosaminyl-(1→3)-β-D-galactosyl-(1→4)-D-glucose(1−)]: CHEBI:145347; formula C43H71N2O33, charge -1; SMILES CC(=O)N[C@H]1[C@H](O[C@H]2[C@@H](O)[C@@H](CO)O[C@@H](O[C@H]3[C@H](O)[C@@H](O)C(O)O[C@@H]3CO)[C@@H]2O)O[C@H](CO)[C@@H](O[C@@H]2O[C@H](CO)[C@H](O)[C@H](O[C@]3(C(=O)[O-])C[C@H](O)[C@@H](NC(C)=O)[C@H]([C@H](O)[C@H](O)CO)O3)[C@H]2O)[C@@H]1O[C@@H]1O[C@@H](C)[C@@H](O)[C@@H](O)[C@@H]1O
- GDP [GDP(3−)]: CHEBI:58189; formula C10H12N5O11P2, charge -3; SMILES Nc1nc2c(ncn2[C@@H]2O[C@H](COP(=O)([O-])OP(=O)([O-])[O-])[C@@H](O)[C@H]2O)c(=O)[nH]1
- H(+) [hydron]: CHEBI:15378; formula H, charge 1; SMILES [H+]
Reaction SMILES (left to right): [H][C@@]1([C@H](O)[C@H](O)CO)O[C@@](O[C@H]2[C@@H](O)[C@@H](CO)O[C@@H](O[C@H]3[C@H](O)[C@@H](NC(C)=O)[C@H](O[C@H]4[C@@H](O)[C@@H](CO)O[C@@H](O[C@H]5[C@H](O)[C@@H](O)C(O)O[C@@H]5CO)[C@@H]4O)O[C@@H]3CO)[C@@H]2O)(C(=O)[O-])C[C@H](O)[C@H]1NC(C)=O.C[C@@H]1O[C@H](OP(=O)([O-])OP(=O)([O-])OC[C@H]2O[C@@H](N3/C=N\C4=C3N=C(N)NC4=O)[C@H](O)[C@@H]2O)[C@@H](O)[C@H](O)[C@@H]1O>>[H][C@@]1([C@H](O)[C@H](O)CO)O[C@@](O[C@H]2[C@@H](O)[C@@H](CO)O[C@@H](O[C@H]3[C@H](O[C@@H]4O[C@@H](C)[C@@H](O)[C@@H](O)[C@@H]4O)[C@@H](NC(C)=O)[C@H](O[C@H]4[C@@H](O)[C@@H](CO)O[C@@H](O[C@H]5[C@H](O)[C@@H](O)C(O)O[C@@H]5CO)[C@@H]4O)O[C@@H]3CO)[C@@H]2O)(C(=O)[O-])C[C@H](O)[C@H]1NC(C)=O.NC1=NC2=C(N=CN2[C@@H]2O[C@H](COP(=O)([O-])OP(=O)([O-])[O-])[C@@H](O)[C@H]2O)C(=O)N1.[H+]
Status: approved, chemically balanced.
Specific form of: an N-acetyl-alpha-neuraminyl-(2->3)-beta-D-galactosyl-(1->4)-N-acetyl-beta-D-glucosaminyl derivative + GDP-beta-L-fucose = an alpha-Neu5Ac-(2->3)-beta-D-Gal-(1->4)-[alpha-L-Fuc-(1->3)]-beta-D-GlcNAc derivative + GDP + H(+) (RHEA:56076)

Enzymes curated in Swiss-Prot (4 proteins, 4 organisms):
- Homo sapiens (Human): FUT7, Alpha-(1,3)-fucosyltransferase 7 (Q11130; physiological direction left-to-right; experimental; PMID:9405391)
- Bos taurus (Bovine): FUT7, Alpha-(1,3)-fucosyltransferase 7 (G3MZR2; physiological direction left-to-right; by similarity)
- Mus musculus (Mouse): Fut7, Alpha-(1,3)-fucosyltransferase 7 (Q11131; physiological direction left-to-right; by similarity)
- Rattus norvegicus (Rat): Fut7, Alpha-(1,3)-fucosyltransferase 7 (Q712G6; physiological direction left-to-right; by similarity)

Literature: PMID:9405391
